Zidovudine (part 1 of 2)
Homo sapiens, Comparative Toxicogenomics Database, MeSH D015215

Zidovudine results in increased expression of mRNA:
- ABCA3, ABCA7, ABCB9, ABCC1, ABCC10, ABCC11, ABCC3, ABCC6, ABCD1, ABCF2, ABCF3, ABCG2, SLC10A3, SLC12A4, SLC12A9, SLC13A3, SLC13A5, SLC16A2, SLC16A4, SLC16A6, SLC17A8, SLC1A1, SLC1A4, SLC20A2, SLC22A17, SLC22A4, SLC22A5, SLC22A7, SLC23A2, SLC25A1, SLC25A10, SLC25A11, SLC25A16, SLC25A20, SLC25A21, SLC26A1, SLC26A11, SLC26A2, SLC26A9, SLC27A2, SLC28A3, SLC29A1, SLC29A3, SLC2A11, SLC2A6, SLC2A8, SLC30A1, SLC30A3, SLC30A7, SLC30A9, SLC31A2, SLC35A4, SLC35B3, SLC35B4, SLC35D1, SLC35E2A, SLC35F2, SLC37A1, SLC37A2, SLC38A3, SLC38A6, SLC39A9, SLC3A2, SLC40A1, SLC4A2, SLC67A1, SLC6A11, SLC6A12, SLC6A2, SLC7A10, SLC7A5, SLC7A7, SLC7A8, SLC7A9, SLC9A1, SLCO2B1, TK1, TK2, UGT2B7 (PMID 24292225)
- ATP5MC3, ATP5ME, ATP5MG, ATP5PB, ATP5PF, ATP5PO, MT-ATP6, MT-CO2, MT-CO3, COX7A2, COX7B, MT-ND1, MT-ND2, MT-ND4, MT-ND5, NDUFA6, NDUFA9, NDUFAB1, NDUFB3, NDUFB5, NDUFB6, NDUFC1, NDUFS1, NDUFS5, NDUFS6, SDHD (PMID 16894629)
- GTF2H1, RPA1, XPA, XPC (PMID 21192964)
- ABCB1, ABCC4, ABCC5 (PMID 15456083)
- BTG2, PCBP4, PNKP (PMID 23675285)
- CCND1, DDIT3 (PMID 15784690)
- BCL2 (PMID 9850737)
- CASP3 (PMID 17696246)
- CDKN2A (PMID 16797627)
- FASLG (PMID 27238871)
- IL1B (PMID 9184656)
- MMUT (PMID 19199343)
- RRM2B (PMID 21704725)
- TYMP (PMID 16457948)
- UCP1 (PMID 14518702)

Zidovudine results in decreased expression of mRNA:
- ABCA7, SLC12A3, SLC13A3, SLC13A5, SLC16A1, SLC16A3, SLC16A6, SLC17A2, SLC19A2, SLC19A3, SLC20A1, SLC22A15, SLC22A9, SLC26A3, SLC2A1, SLC2A10, SLC2A14, SLC2A3, SLC38A2, SLC38A4, SLC38A5, SLC39A10, SLC39A14, SLC5A3, SLC6A8, SLC7A10, SLC7A2, SLCO2A1, SLCO2B1, SLCO4A1, TK1, UGT2B7 (PMID 24292225)
- ATP5F1D, ATP8B1, CHN1, COX11, COX15, HDLBP, LPL, NDUFS2, NDUFV1, PEBP1, SDHB (PMID 16894629)
- CCNA2, CCND2, CCNE2, CDKN1A (PMID 15784690)
- GATA1, NFE2 (PMID 8599995)
- BCL2 (PMID 17696246)
- HBB (PMID 10651068)
- IL2RA (PMID 7606800)

Zidovudine results in increased expression of protein:
- CCL2, IL1B, IL6, TNF (PMID 17668557)
- CDKN2A, MDM2, TP53 (PMID 16797627)
- GTF2H1, XPC (PMID 21192964)
- TK1, UGT2B7 (PMID 24292225)
- ABCB1 (PMID 9148857)
- ADA (PMID 2261134)
- BNIP3L (PMID 23640862)
- EPO (PMID 3422548)
- IL1A (PMID 7979221)
- MMUT (PMID 19199343)
- SIRT3 (PMID 27041070)
- TYMP (PMID 16457948)
- XPA (PMID 23675285)

Zidovudine affects the expression of mRNA:
- ACACA, ACACB, MT-CO3, CS, MT-CYB, FABP4, FASN, H6PD, HSD11B1, LIPE, LPL, MT-ND4, NR3C1, SLC2A4 (PMID 20032539)
- HLA-A, HLA-B, MR1 (PMID 25811541)

Zidovudine results in decreased expression of protein:
- COX5A, COX5B, COX6C, COX7A1, COX7B, COX7C (PMID 7807166)
- ADIPOQ, LEP (PMID 17668557)
- CHEK1, CHEK2 (PMID 19541796)
- MT-CO2 (PMID 10912924)
- CS (PMID 1892364)
- IL2RA (PMID 7606800)
- TK1 (PMID 20106944)
- UGT2B7 (PMID 24292225)

Zidovudine results in increased phosphorylation of protein:
- CHEK1, CHEK2 (PMID 19541796)
- EIF2S1, MAPK8 (PMID 27041070)
- H2AX (PMID 34510228)

Zidovudine results in decreased activity of protein:
- GATA1 (PMID 10651068)
- NFE2 (PMID 8599995)
- TERT (PMID 16601281)
- TK1 (PMID 8941356)

Zidovudine affects the expression of protein:
- HSPD1, LONP1 (PMID 27041070)
- IFNA1, IFNG (PMID 9612607)

Zidovudine results in increased activity of protein:
- CASP3 (PMID 16601281)
- TK1 (PMID 11923581)
- TYMP (PMID 16457948)

Zidovudine results in increased cleavage of protein:
- CASP3, CASP8 (PMID 27238871)

Zidovudine binds to protein:
- ALB (PMID 15814459)

Zidovudine results in increased mutagenesis of gene:
- APRT (PMID 10970446)

Zidovudine results in increased secretion of protein:
- EDN1 (PMID 23640862)

Zidovudine results in increased mutagenesis of exon:
- HPRT1 (PMID 10526209)

Zidovudine affects the expression of mRNA mutant form:
- MMUT (PMID 19427250)

Zidovudine affects the expression of protein mutant form:
- MMUT (PMID 19427250)

Zidovudine results in decreased phosphorylation of protein:
- NOS3 (PMID 23640862)

Zidovudine results in increased methylation of exon:
- TK1 (PMID 8915012)

Zidovudine analog results in decreased expression of protein:
- TNF (PMID 12729831)

Interactions in context:
- ABCC4 protein affects the abundance of Zidovudine (PMID 18364470)
- ABCC4 protein results in increased export of Zidovudine (PMID 18364470, 18535159)
- ABCC5 protein results in increased export of Zidovudine (PMID 18535159)
- [Zidovudine co-treated with Lamivudine] results in decreased expression of AFAP1 mRNA (PMID 15784690)
- [Zidovudine co-treated with IFNA1 protein] results in increased expression of AQP9 mRNA (PMID 20370541)
- [Zidovudine co-treated with Lamivudine] results in increased expression of ASNS mRNA (PMID 15784690)
- [Zidovudine co-treated with Lamivudine] results in increased expression of ASS1 mRNA (PMID 15784690)
- [Zidovudine co-treated with Lamivudine] results in increased expression of ATF3 mRNA (PMID 15784690)
- BCL2 protein affects the susceptibility to Zidovudine (PMID 9850737)
- Drugs, Chinese Herbal promotes the reaction [Zidovudine results in decreased expression of BCL2 mRNA] (PMID 17696246)
- [Zidovudine co-treated with IFNA1 protein] results in increased expression of BST2 mRNA (PMID 20370541)
- [Zidovudine co-treated with IFNA1 protein] results in increased expression of C3AR1 mRNA (PMID 20370541)
- [Zidovudine co-treated with Lamivudine] results in increased expression of CARS1 mRNA (PMID 15784690)
- [Acrolein co-treated with Zidovudine] results in increased cleavage of CASP3 protein (PMID 27238871)
- Drugs, Chinese Herbal promotes the reaction [Zidovudine results in increased expression of CASP3 mRNA] (PMID 17696246)
- [Zidovudine co-treated with Lamivudine] results in increased expression of CASP5 mRNA (PMID 15784690)
- Acrolein promotes the reaction [Zidovudine results in increased cleavage of CASP8 protein] (PMID 27238871)
- Zidovudine promotes the reaction [Acrolein results in increased cleavage of CASP8 protein] (PMID 27238871)
- [Zidovudine co-treated with IFNA1 protein] results in increased expression of CCNA2 mRNA (PMID 20370541)
- [Zidovudine co-treated with Lamivudine] results in decreased expression of CCNA2 mRNA (PMID 15784690)
- [Zidovudine co-treated with IFNA1 protein] results in increased expression of CCNB1 mRNA (PMID 20370541)
- [Zidovudine co-treated with Lamivudine] results in decreased expression of CCNC mRNA (PMID 15784690)
- [Zidovudine co-treated with Lamivudine] results in increased expression of CCND1 mRNA (PMID 15784690)
- [Zidovudine co-treated with Lamivudine] results in decreased expression of CCND2 mRNA (PMID 15784690)
- [Zidovudine co-treated with Lamivudine] results in decreased expression of CCNE2 mRNA (PMID 15784690)
- [Zidovudine co-treated with IFNA1 protein] results in increased expression of CCNL2 mRNA (PMID 20370541)
- [Zidovudine co-treated with IFNA1 protein] results in increased expression of CCR5 mRNA (PMID 20370541)
- [Zidovudine co-treated with IFNA1 protein] results in decreased expression of CD1C mRNA (PMID 20370541)
- [Zidovudine co-treated with Lamivudine] results in increased expression of CD44 mRNA (PMID 15784690)
- [Zidovudine co-treated with Lamivudine] results in decreased expression of CD83 mRNA (PMID 15784690)
- [Zidovudine co-treated with IFNA1 protein] results in increased expression of CDC25A mRNA (PMID 20370541)
- [Zidovudine co-treated with IFNA1 protein] results in decreased expression of CDCA8 mRNA (PMID 20370541)
- [Zidovudine co-treated with IFNA1 protein] results in increased expression of CDK1 mRNA (PMID 20370541)
- [Zidovudine co-treated with IFNA1 protein] results in increased expression of CDK4 mRNA (PMID 20370541)
- [Zidovudine co-treated with IFNA1 protein] results in decreased expression of CDK6 mRNA (PMID 20370541)
- [Zidovudine co-treated with Lamivudine] results in increased expression of CDK7 mRNA (PMID 15784690)
- [Zidovudine co-treated with Lamivudine] results in decreased expression of CDKN1A mRNA (PMID 15784690)
- [Zidovudine co-treated with Lamivudine] results in decreased expression of CDKN1B mRNA (PMID 15784690)
- [Zidovudine co-treated with Lamivudine] results in decreased expression of CDKN1C mRNA (PMID 15784690)
- [Zidovudine co-treated with Lamivudine] results in decreased expression of CDKN2C mRNA (PMID 15784690)
- [Zidovudine co-treated with Lamivudine] results in increased expression of COMT mRNA (PMID 15784690)
- [Zidovudine co-treated with IFNA1 protein] results in increased expression of CPNE5 mRNA (PMID 20370541)
- [Zidovudine co-treated with IFNA1 protein] results in increased expression of CSGALNACT1 mRNA (PMID 20370541)
- [Zidovudine co-treated with IFNA1 protein] results in decreased expression of CYP1B1 mRNA (PMID 20370541)
- [Zidovudine co-treated with Lamivudine] results in increased expression of DDIT3 mRNA (PMID 15784690)
- [Zidovudine co-treated with IFNA1 protein] results in decreased expression of DDR2 mRNA (PMID 20370541)
- [Zidovudine co-treated with IFNA1 protein] results in increased expression of DDX60L mRNA (PMID 20370541)
- [Zidovudine co-treated with Lamivudine] results in decreased expression of DHFR mRNA (PMID 15784690)
- [Zidovudine co-treated with IFNA1 protein] results in increased expression of DNA2 mRNA (PMID 20370541)
- [DTYMK protein affects the susceptibility to Zidovudine] which affects the expression of and affects the phosphorylation of DNM1L protein (PMID 28683400)
- [DTYMK protein affects the susceptibility to Zidovudine] which affects the expression of DNM1L mRNA (PMID 28683400)
- [DTYMK protein affects the susceptibility to Zidovudine] which affects the localization of DNM1L protein (PMID 28683400)
- [Zidovudine co-treated with IFNA1 protein] results in increased expression of DTX3L mRNA (PMID 20370541)
- DTYMK gene mutant form results in increased phosphorylation of and results in increased susceptibility to Zidovudine (PMID 17375075)
- DTYMK protein affects the susceptibility to Zidovudine (PMID 28683400)
- [DTYMK protein affects the susceptibility to Zidovudine] which affects the expression of MFF mRNA (PMID 28683400)
- [DTYMK protein affects the susceptibility to Zidovudine] which affects the expression of MFF protein (PMID 28683400)
- [DTYMK protein affects the susceptibility to Zidovudine] which affects the expression of OPA1 mRNA (PMID 28683400)
- [DTYMK protein affects the susceptibility to Zidovudine] which affects the expression of OPA1 protein (PMID 28683400)
- coenzyme Q10 inhibits the reaction [Zidovudine results in increased secretion of EDN1 protein] (PMID 23640862)
- [Zidovudine co-treated with Arsenic Trioxide] results in increased expression of EGR1 mRNA (PMID 29910624)
- [Zidovudine co-treated with IFNA1 protein] results in increased expression of EHF mRNA (PMID 20370541)
- [Zidovudine co-treated with Lamivudine] results in increased expression of EIF4EBP1 mRNA (PMID 15784690)
- [Zidovudine co-treated with IFNA1 protein] results in increased expression of EPSTI1 mRNA (PMID 20370541)
- [Zidovudine co-treated with IFNA1 protein] results in increased expression of ERV3-2 mRNA (PMID 20370541)
- [Acrolein co-treated with Zidovudine] results in increased expression of FASLG protein (PMID 27238871)
- Acrolein promotes the reaction [Zidovudine promotes the reaction [RELA protein binds to FASLG promoter]] (PMID 27238871)
- Acrolein promotes the reaction [Zidovudine results in increased expression of FASLG mRNA] (PMID 27238871)
- Hydralazine inhibits the reaction [Acrolein promotes the reaction [Zidovudine promotes the reaction [RELA protein binds to FASLG promoter]]] (PMID 27238871)
- Hydralazine inhibits the reaction [Acrolein promotes the reaction [Zidovudine results in increased expression of FASLG mRNA]] (PMID 27238871)
- Hydralazine inhibits the reaction [Zidovudine promotes the reaction [Acrolein promotes the reaction [RELA protein binds to FASLG promoter]]] (PMID 27238871)
- Hydralazine inhibits the reaction [Zidovudine promotes the reaction [Acrolein results in increased expression of FASLG mRNA]] (PMID 27238871)
- Hydralazine inhibits the reaction [Zidovudine promotes the reaction [RELA protein binds to FASLG promoter]] (PMID 27238871)
- Hydralazine inhibits the reaction [Zidovudine results in increased expression of FASLG mRNA] (PMID 27238871)
- Zidovudine promotes the reaction [Acrolein promotes the reaction [RELA protein binds to FASLG promoter]] (PMID 27238871)
- Zidovudine promotes the reaction [Acrolein results in increased expression of FASLG mRNA] (PMID 27238871)
- Zidovudine promotes the reaction [RELA protein binds to FASLG promoter] (PMID 27238871)
- [Zidovudine co-treated with IFNA1 protein] results in increased expression of FCGR1A mRNA (PMID 20370541)
- [Zidovudine co-treated with IFNA1 protein] results in increased expression of FGL2 mRNA (PMID 20370541)
- [Arsenic co-treated with Zidovudine co-treated with IFNA1 protein] results in decreased expression of FOXP3 mRNA (PMID 23962110)
- [Zidovudine co-treated with Lamivudine] results in increased expression of GARS1 mRNA (PMID 15784690)
- [Zidovudine co-treated with IFNA1 protein] results in decreased expression of GAS1 mRNA (PMID 20370541)
- [Zidovudine co-treated with Lamivudine] results in decreased expression of GAS1 mRNA (PMID 15784690)
- [Zidovudine co-treated with IFNA1 protein] results in increased expression of GBP1 mRNA (PMID 20370541)
- [Zidovudine co-treated with IFNA1 protein] results in increased expression of GBP4 mRNA (PMID 20370541)
- [Zidovudine co-treated with IFNA1 protein] results in decreased expression of GRB7 mRNA (PMID 20370541)
- [Zidovudine co-treated with Lamivudine] results in increased mutagenesis of GYPA gene (PMID 17358027)
- [Zidovudine co-treated with IFNA1 protein] results in decreased expression of H4C3 mRNA (PMID 20370541)
- [Zidovudine co-treated with Lamivudine] results in increased expression of HAX1 mRNA (PMID 15784690)
- [Zidovudine co-treated with IFNA1 protein] results in increased expression of HERC6 mRNA (PMID 20370541)
- [Zidovudine co-treated with IFNA1 protein] results in increased expression of IFI27 mRNA (PMID 20370541)
- [Zidovudine co-treated with IFNA1 protein] results in increased expression of IFI35 mRNA (PMID 20370541)
- [Zidovudine co-treated with IFNA1 protein] results in increased expression of IFI44L mRNA (PMID 20370541)
- [Zidovudine co-treated with IFNA1 protein] results in increased expression of IFI6 mRNA (PMID 20370541)
- [Zidovudine co-treated with IFNA1 protein] results in increased expression of IFIH1 mRNA (PMID 20370541)
- [Zidovudine co-treated with IFNA1 protein] results in increased expression of IFIT1 mRNA (PMID 20370541)
- [Zidovudine co-treated with IFNA1 protein] results in increased expression of IFIT2 mRNA (PMID 20370541)
- [Zidovudine co-treated with IFNA1 protein] results in increased expression of IFIT5 mRNA (PMID 20370541)
- [Zidovudine co-treated with IFNA1 protein] results in increased expression of IFITM1 mRNA (PMID 20370541)
- [Arsenic co-treated with Zidovudine co-treated with IFNA1 protein] results in decreased expression of IL10 mRNA (PMID 23962110)
- [Arsenic co-treated with Zidovudine co-treated with IFNA1 protein] results in decreased expression of IL10 protein (PMID 23962110)
- [Arsenic co-treated with Zidovudine co-treated with IFNA1 protein] results in decreased expression of IL4 mRNA (PMID 23962110)
- [Arsenic co-treated with Zidovudine co-treated with IFNA1 protein] results in increased expression of IL2 mRNA (PMID 23962110)
- IRF4 protein results in decreased susceptibility to [Zidovudine co-treated with IFNA1 protein] (PMID 17138822)
- REL protein results in decreased susceptibility to [Zidovudine co-treated with IFNA1 protein] (PMID 17138822)
- [Zidovudine co-treated with IFNA1 protein] results in decreased expression of LGALS1 mRNA (PMID 20370541)
- [Zidovudine co-treated with IFNA1 protein] results in decreased expression of MVD mRNA (PMID 20370541)
- [Zidovudine co-treated with IFNA1 protein] results in decreased expression of PGR mRNA (PMID 20370541)
- [Zidovudine co-treated with IFNA1 protein] results in decreased expression of PIERCE1 mRNA (PMID 20370541)
- [Zidovudine co-treated with IFNA1 protein] results in decreased expression of PKMYT1 mRNA (PMID 20370541)
- [Zidovudine co-treated with IFNA1 protein] results in decreased expression of RAB17 mRNA (PMID 20370541)
- [Zidovudine co-treated with IFNA1 protein] results in decreased expression of RAB3B mRNA (PMID 20370541)
- [Zidovudine co-treated with IFNA1 protein] results in decreased expression of RASSF7 mRNA (PMID 20370541)
- [Zidovudine co-treated with IFNA1 protein] results in decreased expression of SAPCD2 mRNA (PMID 20370541)
- [Zidovudine co-treated with IFNA1 protein] results in decreased expression of TMEM97 mRNA (PMID 20370541)
- [Zidovudine co-treated with IFNA1 protein] results in decreased expression of TNC mRNA (PMID 20370541)
- [Zidovudine co-treated with IFNA1 protein] results in decreased expression of TRDMT1 mRNA (PMID 20370541)
- [Zidovudine co-treated with IFNA1 protein] results in decreased expression of TRIQK mRNA (PMID 20370541)
- [Zidovudine co-treated with IFNA1 protein] results in decreased expression of WDR62 mRNA (PMID 20370541)
- [Zidovudine co-treated with IFNA1 protein] results in increased expression of IRF2 mRNA (PMID 20370541)
- [Zidovudine co-treated with IFNA1 protein] results in increased expression of IRF7 mRNA (PMID 20370541)
- [Zidovudine co-treated with IFNA1 protein] results in increased expression of ISG15 mRNA (PMID 20370541)
- [Zidovudine co-treated with IFNA1 protein] results in increased expression of ITIH4 mRNA (PMID 20370541)
- [Zidovudine co-treated with IFNA1 protein] results in increased expression of JAK2 mRNA (PMID 20370541)
- [Zidovudine co-treated with IFNA1 protein] results in increased expression of LAMP3 mRNA (PMID 20370541)
